Pathway figure: HOG signaling pathway in C
Paper: Stress Signaling Pathways for the Pathogenicity of Cryptococcus. Yong-Sun Bahn, et al. Eukaryot Cell. 2013 Dec;12(12):1564-1577. PMC3889573, F1
Candidate Homo sapiens genes, from OCR of the figure and alias matching: ATF1, GPD1, AQP1

Caption: The HOG signaling pathway in C. neoformans. The HOG pathway, mainly consisting of a phosphorelay system (Tco-Ypd1-Ssk1 cascade) and the Ssk2-Pbs2-Hog1 MAPK module, not only senses almost all types of environmental stresses, it regulates virulence factor production (melanin and capsule) and controls ergosterol biosynthesis by regulating ERG gene expression. Although not shown in this figure, the HOG pathway is involved in the response against genotoxic agents, toxic heavy metal and metabolites, and high temperature. To regulate osmotic stress response, a second upstream signaling branch of the Ssk2-Pbs2-Hog1 pathway may exist. Although cross talk exists among HOG, Cpk1, and cAMP/PKA pathways, their detailed mechanism is unknown. Please refer to the text for more details on the regulatory mechanism of the HOG pathway. Black arrows indicate positive regulation or activation, whereas red lines ending in circles indicate negative regulation or repression. Broken arrows or lines indicate potential but unclear regulation. Abbreviations: AMB, amphotericin B, which binds membrane ergosterol and disrupts membrane integrity. PTP, protein tyrosine phosphatases; PP2C, protein phosphatase type 2C.
